Histidine Metabolism in Escherichia coli IHE3034
Subsystem of iECOK1_1307, a genome-scale metabolic model of Escherichia coli IHE3034. It holds 10 reactions and 9 genes.

1. Phosphoribosylpyrophosphate synthetase (PRPPS), EC 2.7.6.1
   ATP + Alpha-D-Ribose 5-phosphate <=> AMP + H+ + 5-Phospho-alpha-D-ribose 1-diphosphate  (cytosol)
   Genes: prs [ECOK1_1360]

2. ATP phosphoribosyltransferase (ATPPRT), EC 2.4.2.17
   ATP + 5-Phospho-alpha-D-ribose 1-diphosphate => Diphosphate + 1-(5-Phosphoribosyl)-ATP  (cytosol)
   Genes: hisG [ECOK1_2249]

3. Phosphoribosyl-ATP pyrophosphatase (PRATPP), EC 3.6.1.31
   H2O + 1-(5-Phosphoribosyl)-ATP => H+ + Diphosphate + 1-(5-Phosphoribosyl)-AMP  (cytosol)
   Genes: hisIE [ECOK1_2256]

4. Phosphoribosyl-AMP cyclohydrolase (PRAMPC), EC 3.5.4.19
   H2O + 1-(5-Phosphoribosyl)-AMP => 1-(5-Phosphoribosyl)-5-[(5-phosphoribosylamino)methylideneamino]imidazole-4-carboxamide  (cytosol)
   Genes: hisIE [ECOK1_2256]

5. 1-(5-phosphoribosyl)-5-[(5-phosphoribosylamino)methylideneamino)imidazole-4-carboxamide isomerase (PRMICI), EC 5.3.1.16
   1-(5-Phosphoribosyl)-5-[(5-phosphoribosylamino)methylideneamino]imidazole-4-carboxamide <=> 5-[(5-phospho-1-deoxyribulos-1-ylamino)methylideneamino]-1-(5-phosphoribosyl)imidazole-4-carboxamide  (cytosol)
   Genes: hisA [ECOK1_2254]

6. Imidazole-glycerol-3-phosphate synthase (IG3PS), EC 4.1.3.-, 2.4.2.-
   L-Glutamine + 5-[(5-phospho-1-deoxyribulos-1-ylamino)methylideneamino]-1-(5-phosphoribosyl)imidazole-4-carboxamide => 5-Amino-1-(5-Phospho-D-ribosyl)imidazole-4-carboxamide + D-erythro-1-(Imidazol-4-yl)glycerol 3-phosphate + L-Glutamate + H+  (cytosol)
   Genes: hisH [ECOK1_2253] and hisF [ECOK1_2255]

7. Imidazoleglycerol-phosphate dehydratase (IGPDH), EC 4.2.1.19
   D-erythro-1-(Imidazol-4-yl)glycerol 3-phosphate => H2O + 3-(Imidazol-4-yl)-2-oxopropyl phosphate  (cytosol)
   Genes: hisB [ECOK1_2252]

8. Histidinol-phosphate transaminase (HSTPT), EC 2.6.1.9
   L-Glutamate + 3-(Imidazol-4-yl)-2-oxopropyl phosphate => 2-Oxoglutarate + L-Histidinol phosphate  (cytosol)
   Genes: hisC [ECOK1_2251]

9. Histidinol-phosphatase (HISTP), EC 3.1.3.15
   H2O + L-Histidinol phosphate => L-Histidinol + Phosphate  (cytosol)
   Genes: hisB [ECOK1_2252]

10. Histidinol dehydrogenase (HISTD), EC 1.1.1.23
   H2O + L-Histidinol + 2 NAD+ => 3 H+ + L-Histidine + 2 NADH  (cytosol)
   Genes: hisD [ECOK1_2250]